An enzyme

[Reaction]
* octanoyl-CoA + a malonyl-[acyl-carrier protein] = a 3-oxodecanoyl-[acyl-carrier protein] + CoA + CO2

[Reactions in KEGG]
* Octanoyl-CoA + Malonyl-[acyl-carrier protein] <=> 3-Oxodecanoyl-[acp] + CoA + CO2 (R10172)

[Substrates]
* octanoyl-CoA; malonyl-[acyl-carrier protein]

[Products]
* 3-oxodecanoyl-[acyl-carrier protein]; CoA; CO2

Name of this enzyme: beta-ketodecanoyl-[acyl-carrier-protein] synthase
EC 2.3.1.207
Class: Transferases > Acyltransferases > Transferring groups other than aminoacyl groups
Systematic name: octanoyl-CoA:malonyl-[acyl-carrier protein] C-heptanoylltransferase (decarboxylating, CoA-forming)

[Comment]
* This enzyme, which has been characterized from the bacterium Pseudomonas aeruginosa PAO1, catalyses the condensation of octanoyl-CoA, obtained from exogenously supplied fatty acids via beta-oxidation, with malonyl-[acp], forming 3-oxodecanoyl-[acp], an intermediate of the fatty acid elongation cycle. The enzyme provides a shunt for beta-oxidation degradation intermediates into de novo fatty acid biosynthesis.

[Orthologs]
* beta-ketodecanoyl-[acyl-carrier-protein] synthase (K16872)

[History]
* EC 2.3.1.207 created 2012

[References]
* Yuan Y et al. Pseudomonas aeruginosa directly shunts beta-oxidation degradation intermediates into de novo fatty acid biosynthesis. J Bacteriol 194:5185-96 (2012) PMID:22753057
